methylphosphonate degradation I

5 reactions in ModelSEED biochemistry, ordered through shared intermediates.

1. RXN0-6732.c (rxn26456): ATP + MePn => Adenine + RPnTP. EC 2.7.8.37
2. RXN0-6733.c (rxn26457): H2O + RPnTP => PPi + H+ + PRPn. EC 3.6.1.63; dG'0 -9.9 +/- 1.5 kcal/mol (dGPredictor)
3. RXN0-6734.c (rxn26459): S-Adenosyl-L-methionine + H+ + PRPn <=> L-Methionine + Methane + 5'-Deoxyadenosine + 5-phospho-alpha-D-ribosyl 1,2-cyclic phosphate
4. RXN0-6710.c (rxn26447): H2O + 5-phospho-alpha-D-ribosyl 1,2-cyclic phosphate => H+ + Ribose 1,5-bisphosphate. EC 3.1.4.55
5. unnamed reaction (rxn43120): S-Adenosyl-L-methionine + PRPn + Donor-H2 <=> L-Methionine + H+ + Methane + 5'-Deoxyadenosine + Acceptor + 5-phospho-alpha-D-ribosyl 1,2-cyclic phosphate

Classes: Methylphosphonate Degradation; Phosphorus Compound Metabolism; Inorganic Nutrient Metabolism; Degradation/Utilization/Assimilation